Relations of Homo sapiens HLA-A in PhosphoSitePlus, through Pathway Commons

HLA-A has its phosphorylation controlled by PRKACA [PMID 6333425, 20166139, 22617229, 23749302, 23911959, 24275569 and 1 more]; SRC [PMID 6304688, 20090780, 20562096, 23911959, 24275569].